# CD86
Organism: Homo sapiens
Identifier: P42081
Protein name: T-lymphocyte activation antigen CD86

Regulation collected from pathway and interaction resources:
- CTLA4 (Cytotoxic T-lymphocyte protein 4) acts on CD86 [BioGRID, CellPhoneDB, HINT, HPRD, IntAct, Lit-BM-17, SPIKE, Wang, Wojtowicz2020; PMID 11279501, 21982860, 11021528, 11162656, 12071705, 12582153, 12606712, 7513726, 7694153, 25241761, 17145710, 9856951]
- CD28 (T-cell-specific surface glycoprotein CD28) acts on CD86 [Baccin2019, CellPhoneDB, DIP, HPRD, SPIKE, Wang, Wojtowicz2020, connectomeDB2020; PMID 21931534, 11021528, 7513726, 21487479, 7534620]
- FSTL5 (Follistatin-related protein 5) acts on CD86 [Cellinker, Wojtowicz2020; PMID 32822567]
- MARCHF1 (E3 ubiquitin-protein ligase MARCHF1) inhibits CD86 [SIGNOR; PMID 21849678]
- Signalling regulators without a cited paper, each inhibits CD86: B2M, CD247, CD3D, CD3E, CD8A, CD8B, HLA-A [Wang]
- Signalling regulators without a cited paper, each activates CD86: BCR, CD4, CSF2, EZR, HLA-DRA, HLA-DRB1 [Wang]; IRF3 [SPIKE, Wang]
- NFKB1 complex induces transcription of CD86 [ExTRI, GEREDB, TRRUST; PMID 10586028, 11313274, 12603604, 15895390, 15949284, 17442929, 18929846, 19164127]
- NFKB1+NFKB2 complex induces transcription of CD86 [ExTRI, GEREDB, TRRUST; PMID 10586028, 11313274, 12603604, 15895390, 15949284, 17442929, 18929846, 19164127]
- NFKB1+REL complex induces transcription of CD86 [ExTRI, GEREDB, TRRUST; PMID 10586028, 11313274, 12603604, 15895390, 15949284, 17442929, 18929846, 19164127]
- NFKB1+RELA complex induces transcription of CD86 [ExTRI, GEREDB, TRRUST; PMID 10586028, 11313274, 12603604, 15895390, 15949284, 17442929, 18929846, 19164127]
- NFKB1+RELB complex induces transcription of CD86 [ExTRI, GEREDB, TRRUST; PMID 10586028, 11313274, 12603604, 15895390, 15949284, 17442929, 18929846, 19164127]
- NFKB2 complex induces transcription of CD86 [ExTRI, GEREDB, TRRUST; PMID 10586028, 11313274, 12603604, 15895390, 15949284, 17442929, 18929846, 19164127]
- NFKB2+REL complex induces transcription of CD86 [ExTRI, GEREDB, TRRUST; PMID 10586028, 11313274, 12603604, 15895390, 15949284, 17442929, 18929846, 19164127]
- NFKB2+RELA complex induces transcription of CD86 [ExTRI, GEREDB, TRRUST; PMID 10586028, 11313274, 12603604, 15895390, 15949284, 17442929, 18929846, 19164127]
- NFKB2+RELB complex induces transcription of CD86 [ExTRI, GEREDB, TRRUST; PMID 10586028, 11313274, 12603604, 15895390, 15949284, 17442929, 18929846, 19164127]
- REL complex induces transcription of CD86 [ExTRI, GEREDB, TRRUST; PMID 10586028, 11313274, 12603604, 15895390, 15949284, 17442929, 18929846, 19164127]
- RELA complex induces transcription of CD86 [ExTRI, GEREDB, TRRUST; PMID 10586028, 11313274, 12603604, 15895390, 15949284, 17442929, 18929846, 19164127]
- RELA+RELB complex induces transcription of CD86 [ExTRI, GEREDB, TRRUST; PMID 10586028, 11313274, 12603604, 15895390, 15949284, 17442929, 18929846, 19164127]
- RELB complex induces transcription of CD86 [ExTRI, GEREDB, TRRUST; PMID 10586028, 11313274, 12603604, 15895390, 15949284, 17442929, 18929846, 19164127]
- REL+RELA complex induces transcription of CD86 [ExTRI, GEREDB, TRRUST; PMID 10586028, 11313274, 12603604, 15895390, 15949284, 17442929, 18929846, 19164127]
- REL+RELB complex induces transcription of CD86 [ExTRI, GEREDB, TRRUST; PMID 10586028, 11313274, 12603604, 15895390, 15949284, 17442929, 18929846, 19164127]
- RELA (Transcription factor p65) induces transcription of CD86 [ExTRI, JASPAR, TRRUST, DoRothEA confidence A; PMID 10586028, 12574356, 15895390, 15949284, 18929846, 19164127]
- NFKB1 (Nuclear factor NF-kappa-B p105 subunit) induces transcription of CD86 [ENCODE-proximal, ReMap, RegNetwork, TRED, TRRUST, DoRothEA confidence A; PMID 10586028, 15895390, 15949284, 18929846, 19164127]
- CREB1 (Cyclic AMP-responsive element-binding protein 1) induces transcription of CD86 [ExTRI, GEREDB, NTNU.Curated; PMID 12603604]
- CREM (cAMP-responsive element modulator) induces transcription of CD86 [ExTRI, IntAct, ReMap, DoRothEA confidence B; PMID 19299714]
- ESR1 (Estrogen receptor) induces transcription of CD86 [DoRothEA-A, HTRI, HTRIdb, PAZAR, DoRothEA confidence A; PMID 20034404]
- FOXP3 (Forkhead box protein P3) regulates transcription of CD86 [HTRIdb; PMID 20554955]
- KLF4 (Krueppel-like factor 4) represses transcription of CD86 [ExTRI, GEREDB, NTNU.Curated; PMID 20519630]
- STAT1 (Signal transducer and activator of transcription 1-alpha/beta) induces transcription of CD86 [DoRothEA-A, ExTRI, HTRI, HTRIdb, ORegAnno, PAZAR, ReMap, TRRUST, DoRothEA confidence A; PMID 10773351]
- TRERF1 (Transcriptional-regulating factor 1) represses transcription of CD86 [TRRUST, DoRothEA confidence D; PMID 18652845]
- Small molecules without a cited paper, each acts on CD86: 5743 [CancerDrugsDB]
- Binding partners, no direction known: CD86 [HINT, HPRD; PMID 11279501, 12606712]; IRF3 [KEGG]

Intercellular roles and location: adhesion, cell adhesion, cell surface, cell surface ligand, extracellular, intracellular, plasma membrane, plasma membrane transmembrane, receptor, secreted, transmembrane
NetPath pathways: T Cell Receptor (TCR)